Organism: Homo sapiens

Complexes listed under this subunit:
[this subunit] x2 [PDB; PDB:2n54, PDB:2jp1]

Subunit: XCL1